Protein: PTK2
Species: Saccharomyces cerevisiae S288C
Database: Gene Ontology annotations (SGD)
Regulator gene: S000003820, protein kinase PTK2

Targets (1):
- PMA1 (S000002976), H(+)-exporting P2-type ATPase PMA1: target of protein kinase activity, direct assay, PMID 16510118
